Pathway figure: Therapeutic approaches targeting the GFB in clinical or late preclinical development
Paper: The glomerular filtration barrier: a structural target for novel kidney therapies. Ilse S. Daehn, et al. Nat Rev Drug Discov. 2021;20(10):770-788. PMC8278373, F2
Possible Homo sapiens genes, matched automatically to the figure's text: TRPC6, RAC1, RHOA, TRPC5, CDC42

Caption: Glomerular filtration barrier (GFB), toxic mechanisms that affect podocytes and strategies to address podocyte dysfunction currently in development are shown. a | Apolipoprotein L1 (APOL1) inhibition. APOL1 genetic variants G1 and G2 accumulate in intracellular membranes and structures, particularly mitochondria (inset), where they form oligomers that can function as cation pores and leak cations, such as K+, across membranes. Oligomers also bind to mitochondrial inner membrane proteins, activating the mitochondrial permeability transition pore (MPTP), depolarizing mitochondria and causing mitochondrial dysfunction. VX-147 inhibits these toxic functions of APOL1. b | Coenzyme Q10 (CoQ10) restoration. Mutations in genes encoding components of the CoQ10biosynthetic pathway reduce levels of CoQ10, an electron acceptor of the inner membrane electron transport chain (inset), leading to mitochondrial dysfunction. Pharmacological delivery of CoQ10 or 2,4-dihydroxybenzoic acid (2,4-diHB) bypasses the defects and restores CoQ10 levels in the mitochondrial inner membrane. c | Short transient receptor potential channel (TRPC) inhibition. Mutant forms of TRPC6, overactivated TRPC6 or overactivated TRPC5 increase levels of intracellular Ca2+, which acts via calmodulin and calcineurin to activate the transcription factor nuclear factor of activated T cells (NFAT). Intracellular calcium activates RhoA (mainly via TRPC6) and RAC1 (mainly via TRPC5 and calcineurin). These signalling events remodel actin to form stress fibres and disrupt the normal actin–myosin contractile apparatus, resulting in foot process effacement, proteinuria and cell dysfunction. GFB-887 and AM-1473 inhibit TRPC5 and TRPC6, respectively. d | Soluble urokinase plasminogen activator surface receptor (suPAR) inhibition. Elevated levels of circulating suPAR, particularly a fragment containing the D2 and D3 domains, can bind to and activate αvβ3 integrin at focal adhesions on podocytes. This interaction activates focal adhesion kinase (FAK), which remodels actin to form stress fibres and disrupts the normal actin–myosin contractile apparatus, resulting in foot process effacement, proteinuria and cell dysfunction. Antibodies blocking suPAR from binding to αvβ3 integrin are one potential therapeutic approach when suPAR is the disease driver. CytC, cytochrome c; Dyn, dynamin; GBM, glomerular basement membrane; GEC, glomerular endothelial cell.
